A logical model (Homo sapiens)


Species
- ATF6:HSPA5_complex: symbol path_0_csa1; levels 0-1; fixed; hgnc HSPA5; Ensembl ENSG00000044574; refseq NM_005347; hgnc 5238; GeneID 3309; UniProt P11021 HSPA5; EC 3.6.4.10; GeneID 22926
- EIF2B_complex: symbol path_0_csa34; levels 0-1; fixed; Ensembl ENSG00000145191; GeneID 8893; hgnc EIF2B5; refseq NM_003907; UniProt Q13144 EIF2B5; hgnc 3261; GeneID 8890; UniProt Q9UI10 EIF2B4
- ERN1:BBC3_complex: symbol path_0_csa51; levels 0-1; GeneID 2081; refseq NM_001433; EC 2.7.11.1; EC 3.1.26.-; UniProt O75460 ERN1; hgnc 3449; Ensembl ENSG00000178607; hgnc ERN1
- HSPA5-Spike_space_interaction_complex: symbol csa30; levels 0-1; UniProt P0DTC2 S; GeneID 1489668; UniProt W6A028; UniProt P59594 S; GeneID 43740568; hgnc S; hgnc HSPA5; Ensembl ENSG00000044574
- CASP8:CASP8-ubq:FADD_complex: symbol path_0_csa25; levels 0-1; fixed; hgnc 3573; GeneID 8772; UniProt Q13158 FADD; Ensembl ENSG00000168040; refseq NM_003824; hgnc FADD; hgnc 1509; hgnc CASP8
- Ternary_space_Complex_complex: symbol path_0_csa8; levels 0-1; hgnc 3266; hgnc EIF2S2; GeneID 8894; refseq NM_003908; UniProt P20042 EIF2S2; Ensembl ENSG00000125977; CHEBI:57600; hgnc EIF2S1
- FIS1:BCAP31_complex: symbol path_1_csa1; levels 0-1; hgnc 16695; refseq NM_005745; Ensembl ENSG00000185825; GeneID 10134; hgnc BCAP31; UniProt P51572 BCAP31; hgnc 21689; hgnc FIS1
- SIGMAR1:HSPA5_complex: symbol path_1_csa13; levels 0-1; hgnc HSPA5; Ensembl ENSG00000044574; refseq NM_005347; hgnc 5238; GeneID 3309; UniProt P11021 HSPA5; EC 3.6.4.10; refseq NM_005866
- EIF2:GDP:Met-tRNA_complex: symbol path_0_csa7; levels 0-1; hgnc 3266; hgnc EIF2S2; GeneID 8894; refseq NM_003908; UniProt P20042 EIF2S2; Ensembl ENSG00000125977; hgnc 34779; hgnc TRM-CAT3-1
- VAPB:RMDN3_complex: symbol path_1_csa5; levels 0-1; hgnc 12649; Ensembl ENSG00000124164; hgnc VAPB; UniProt O95292 VAPB; GeneID 9217; refseq NM_001195677; UniProt Q96TC7 RMDN3; refseq NM_018145
- TRAF2:ERN1_complex: symbol path_0_csa6; levels 0-1; GeneID 2081; refseq NM_001433; EC 2.7.11.1; EC 3.1.26.-; UniProt O75460 ERN1; hgnc 3449; Ensembl ENSG00000178607; hgnc ERN1
- MCU:MICU1:MICU2:SMDT1_complex: symbol path_1_csa16; levels 0-1; hgnc 23526; UniProt Q8NE86 MCU; hgnc MCU; refseq NM_138357; Ensembl ENSG00000156026; GeneID 90550; Ensembl ENSG00000107745; UniProt Q9BPX6 MICU1
- MFN1:MFN2_complex: symbol path_1_csa4; levels 0-1; GeneID 1093; Ensembl ENSG00000230681; refseq NG_001099; hgnc 1826; hgnc CEACAMP4; refseq NM_014874; hgnc MFN2; Ensembl ENSG00000116688
- PACS2-ADAM17_space_interaction_complex: symbol path_1_csa18; levels 0-1; Ensembl ENSG00000151694; GeneID 6868; refseq NM_001382777; EC 3.4.24.86; hgnc 195; UniProt P78536 ADAM17; hgnc ADAM17; hgnc PACS2
- EIF2:GDP_complex: symbol path_0_csa30; levels 0-1; hgnc 3266; hgnc EIF2S2; GeneID 8894; refseq NM_003908; UniProt P20042 EIF2S2; Ensembl ENSG00000125977; hgnc EIF2S1; UniProt P05198 EIF2S1
- ITPR3:HSPA9:VDAC1_complex: symbol path_1_csa2; levels 0-1; fixed; Ensembl ENSG00000213585; hgnc 12669; refseq NM_003374; UniProt P21796 VDAC1; hgnc VDAC1; GeneID 7416; refseq NM_002224; hgnc ITPR3
- EIF2AK3:EIF2AK3_complex: symbol path_0_csa21; levels 0-1; hgnc 3255; Ensembl ENSG00000172071; EC 2.7.11.1; hgnc EIF2AK3; UniProt Q9NZJ5 EIF2AK3; GeneID 9451; refseq NM_004836
- MFN2:MFN2_complex: symbol path_1_csa17; levels 0-1; refseq NM_014874; hgnc MFN2; Ensembl ENSG00000116688; UniProt O95140 MFN2; GeneID 9927; hgnc 16877; EC 3.6.5.-
- ERN1:Unfolded_space_protein_complex: symbol path_0_csa2; levels 0-1; GeneID 2081; refseq NM_001433; EC 2.7.11.1; EC 3.1.26.-; UniProt O75460 ERN1; hgnc 3449; Ensembl ENSG00000178607; hgnc ERN1
- ACE2-SARS-CoV_space_interaction_complex: symbol csa31; levels 0-1; UniProt P59594 S; UniProt P0DTC2 S; GeneID 1489668; UniProt W6A028; GeneID 43740568; hgnc S; Ensembl ENSG00000130234; EC 3.4.17.23
- BAK1:ERN1_complex: symbol path_0_csa19; levels 0-1; fixed; GeneID 2081; refseq NM_001433; EC 2.7.11.1; EC 3.1.26.-; UniProt O75460 ERN1; hgnc 3449; Ensembl ENSG00000178607; hgnc ERN1
- EIF2S3:GDP_complex: symbol path_0_csa31; levels 0-1; fixed; CHEBI:65180; Ensembl ENSG00000130741; hgnc EIF2S3; hgnc 3267; UniProt P41091 EIF2S3; EC 3.6.5.3; GeneID 1968; refseq NM_001415
- GCN2:ATP_complex: symbol path_0_csa35; levels 0-1; fixed; CHEBI:15422; hgnc 19687; EC 2.7.11.1; hgnc EIF2AK4; refseq NM_001013703; GeneID 440275; Ensembl ENSG00000128829; UniProt Q9P2K8 EIF2AK4
- CASP8:FADD:MAP1LC3A:SQSTM1:ATG5_complex: symbol path_0_csa26; levels 0-1; GeneID 9474; Ensembl ENSG00000057663; hgnc 589; UniProt Q9H1Y0 ATG5; hgnc ATG5; refseq NM_004849; hgnc 3573; GeneID 8772
- BAX:ERN1_complex: symbol path_0_csa20; levels 0-1; fixed; refseq NM_138763; hgnc 959; Ensembl ENSG00000087088; hgnc BAX; GeneID 581; UniProt Q07812 BAX; GeneID 2081; refseq NM_001433
- SIGMAR1:ITPR3_complex: symbol path_1_csa14; levels 0-1; refseq NM_002224; hgnc ITPR3; UniProt Q14573 ITPR3; hgnc 6182; GeneID 3710; Ensembl ENSG00000096433; refseq NM_005866; hgnc SIGMAR1
- ACE2:Spike_complex: symbol csa29; levels 0-1; Ensembl ENSG00000130234; GeneID 59272; EC 3.4.17.23; EC 3.4.17.-; hgnc 13557; UniProt Q9BYF1 ACE2; refseq NM_001371415; hgnc ACE2
- EIF2-P:GDP_complex: symbol path_0_csa33; levels 0-1; hgnc EIF2S1; UniProt P05198 EIF2S1; hgnc 3265; GeneID 1965; Ensembl ENSG00000134001; refseq NM_004094; hgnc 3266; hgnc EIF2S2
- ERN1:BCL2L11_complex: symbol path_0_csa50; levels 0-1; refseq NM_001204106; hgnc 994; hgnc BCL2L11; GeneID 10018; Ensembl ENSG00000153094; UniProt O43521 BCL2L11; GeneID 2081; refseq NM_001433
- Mitochondrial_space_calcium_space_uniporter_space_complex_complex: symbol path_1_csa6; levels 0-1; Ensembl ENSG00000107745; UniProt Q9BPX6 MICU1; hgnc 1530; hgnc MICU1; refseq NM_006077; GeneID 10367; hgnc 31830; Ensembl ENSG00000165487
- CAPN1:Ca2+_complex: symbol path_0_csa56; levels 0-1; CHEBI:29108; GeneID 823; Ensembl ENSG00000014216; hgnc 1476; EC 3.4.22.52; hgnc CAPN1; refseq NM_001198868; UniProt P07384 CAPN1
- MCU: symbol path_1_sa34; levels 0-1; fixed; hgnc 23526; UniProt Q8NE86 MCU; hgnc MCU; refseq NM_138357; Ensembl ENSG00000156026; GeneID 90550
- autophagy_phenotype: symbol path_1_sa152; levels 0-1; GO:0006914
- ERN1_endoplasmic_space_reticulum: symbol path_0_sa617; levels 0-1; fixed; GeneID 2081; refseq NM_001433; EC 2.7.11.1; EC 3.1.26.-; UniProt O75460 ERN1; hgnc 3449; Ensembl ENSG00000178607; hgnc ERN1
- Apoptosis_phenotype_cell: symbol path_0_sa44; levels 0-1; GO:0006921
- ATF6_nucleus: symbol path_0_sa65; levels 0-1; GeneID 22926; Ensembl ENSG00000118217; refseq NM_007348; UniProt P18850 ATF6; hgnc ATF6; hgnc 791
- Unfolded_space_protein: symbol path_0_sa203; levels 0-1; fixed
- BCL2_gene: symbol path_0_sa55; levels 0-1; fixed; hgnc BCL2; refseq NM_000657; GeneID 596; UniProt P10415 BCL2; Ensembl ENSG00000171791; refseq NM_000633; hgnc 990
- EIF2AK2: symbol path_0_sa287; levels 0-1; hgnc 9437; EC 2.7.11.1; EC 2.7.10.2; hgnc EIF2AK2; UniProt P19525 EIF2AK2; refseq NM_002759; GeneID 5610; Ensembl ENSG00000055332
- AP-1_phosphorylated_phosphorylated: symbol path_0_sa261; levels 0-1; Ensembl ENSG00000125740; hgnc JUN; refseq NM_005252; refseq NM_005253; UniProt P01100 FOS; GeneID 3725; hgnc FOSL1; GeneID 3727
- ATF4_gene: symbol path_0_sa105; levels 0-1; fixed; hgnc 786; refseq NM_001675; GeneID 468; hgnc ATF4; UniProt P18848 ATF4; Ensembl ENSG00000128272
- EIF2S1_phosphorylated: symbol path_0_sa87; levels 0-1; hgnc EIF2S1; UniProt P05198 EIF2S1; hgnc 3265; GeneID 1965; Ensembl ENSG00000134001; refseq NM_004094
- cleaved~CASP9: symbol path_0_sa599; levels 0-1; hgnc CASP9; refseq NM_032996; GeneID 842; hgnc 1511; Ensembl ENSG00000132906; EC 3.4.22.62; UniProt P55211 CASP9
- Cell_space_survival_phenotype: symbol path_0_sa135; levels 0-1; GO:0043066
- Ca2+_ion_endoplasmic_space_reticulum: symbol path_0_sa163; levels 0-1; fixed; CHEBI:29108
- mitochondrial_space_outer_space_membrane_space_depolarization_phenotype: symbol path_1_sa159; levels 0-1; GO:0051882
- CDK5: symbol path_0_sa146; levels 0-1; hgnc CDK5; EC 2.7.11.1; hgnc 1774; Ensembl ENSG00000164885; GeneID 1020; UniProt Q00535 CDK5; refseq NM_001164410
- BBC3: symbol path_0_sa476; levels 0-1; fixed; UniProt Q9BXH1 BBC3; GeneID 27113; hgnc 17868; Ensembl ENSG00000105327; hgnc BBC3; refseq NM_014417; UniProt Q96PG8 BBC3
- ADAM17_cell: symbol path_1_sa171; levels 0-1; Ensembl ENSG00000151694; GeneID 6868; refseq NM_001382777; EC 3.4.24.86; hgnc 195; UniProt P78536 ADAM17; hgnc ADAM17
- HSPA5_endoplasmic_space_reticulum: symbol path_1_sa87; levels 0-1; hgnc HSPA5; Ensembl ENSG00000044574; refseq NM_005347; hgnc 5238; GeneID 3309; UniProt P11021 HSPA5; EC 3.6.4.10
- ACE2,_space_soluble: symbol path_1_sa180; levels 0-1; Ensembl ENSG00000130234; EC 3.4.17.23; EC 3.4.17.-; hgnc 13557; UniProt Q9BYF1 ACE2; GeneID 59272; refseq NM_001371415; hgnc ACE2
- Persistant_space_ER_space_Stress_phenotype_cell: symbol path_0_sa633; levels 0-1; fixed; GO:0034976
- HSPA5_rna: symbol path_1_sa149; levels 0-1; hgnc HSPA5; Ensembl ENSG00000044574; refseq NM_005347; hgnc 5238; GeneID 3309; UniProt P11021 HSPA5
- MFN2_mitochondrion: symbol path_1_sa153; levels 0-1; fixed; refseq NM_014874; hgnc MFN2; Ensembl ENSG00000116688; UniProt O95140 MFN2; GeneID 9927; hgnc 16877; EC 3.6.5.-
- ERN1_endoplasmic_space_reticulum: symbol path_0_sa1; levels 0-1; fixed; GeneID 2081; refseq NM_001433; EC 2.7.11.1; EC 3.1.26.-; UniProt O75460 ERN1; hgnc 3449; Ensembl ENSG00000178607; hgnc ERN1
- GDP_simple_molecule: symbol path_0_sa103; levels 0-1; CHEBI:65180
- ERAD_phenotype: symbol path_0_sa37; levels 0-1; GO:0036503
- Persistant_space_ER_space_Stress_phenotype_endoplasmic_space_reticulum: symbol path_0_sa231; levels 0-1; GO:0034976
- ACE2,_space_membrane-bound: symbol path_1_sa178; levels 0-1; Ensembl ENSG00000130234; EC 3.4.17.23; EC 3.4.17.-; hgnc 13557; UniProt Q9BYF1 ACE2; GeneID 59272; refseq NM_001371415; hgnc ACE2
- TRAF2: symbol path_0_sa119; levels 0-1; EC 2.3.2.27; hgnc TRAF2; GeneID 7186; Ensembl ENSG00000127191; refseq NM_021138; UniProt Q12933 TRAF2; hgnc 12032
- DDIT3_phosphorylated: symbol path_0_sa46; levels 0-1; hgnc DDIT3; GeneID 1649; UniProt P35638 DDIT3; hgnc 2726; refseq NM_004083; Ensembl ENSG00000175197; UniProt P0DPQ6 DDIT3
- DDIT3_gene: symbol path_0_sa70; levels 0-1; fixed; hgnc DDIT3; GeneID 1649; UniProt P35638 DDIT3; hgnc 2726; refseq NM_004083; Ensembl ENSG00000175197; UniProt P0DPQ6 DDIT3
- DDIT3: symbol path_0_sa629; levels 0-1; hgnc DDIT3; GeneID 1649; UniProt P35638 DDIT3; hgnc 2726; refseq NM_004083; Ensembl ENSG00000175197; UniProt P0DPQ6 DDIT3
- PPP1R15A_gene: symbol path_0_sa109; levels 0-1; fixed; hgnc PPP1R15A; hgnc 14375; refseq NM_014330; Ensembl ENSG00000087074; UniProt O75807 PPP1R15A; GeneID 23645
- mitochondrial_space_calcium_space_ion_space_transmembrane_space_transport_phenotype: symbol path_1_sa31; levels 0-1; GO:0006851
- MFN2_gene: symbol path_1_sa122; levels 0-1; fixed; refseq NM_014874; hgnc MFN2; Ensembl ENSG00000116688; UniProt O95140 MFN2; GeneID 9927; hgnc 16877
- FIS1: symbol path_1_sa158; levels 0-1; fixed; hgnc 21689; hgnc FIS1; refseq NM_016068; GeneID 51024; Ensembl ENSG00000214253; UniProt Q9Y3D6 FIS1
- HYOU1_rna: symbol path_0_sa604; levels 0-1; refseq NM_006389; hgnc 16931; GeneID 10525; Ensembl ENSG00000149428; UniProt Q9Y4L1 HYOU1; hgnc HYOU1
- CAPN1: symbol path_0_sa602; levels 0-1; fixed; GeneID 823; Ensembl ENSG00000014216; hgnc 1476; EC 3.4.22.52; hgnc CAPN1; refseq NM_001198868; UniProt P07384 CAPN1
- ERO1A_endoplasmic_space_reticulum: symbol path_0_sa625; levels 0-1; hgnc 13280; hgnc ERO1A; refseq NM_014584; UniProt Q96HE7 ERO1A; GeneID 30001; EC 1.8.4.-; Ensembl ENSG00000197930
- ATF4_rna: symbol path_0_sa106; levels 0-1; hgnc 786; refseq NM_001675; GeneID 468; hgnc ATF4; UniProt P18848 ATF4; Ensembl ENSG00000128272
- MAP3K4_phosphorylated: symbol path_0_sa145; levels 0-1; refseq NM_001291958; hgnc 6856; hgnc MAP3K4; UniProt Q9Y6R4 MAP3K4; GeneID 4216; Ensembl ENSG00000085511; EC 2.7.11.25
- Ca2+_ion_mitochondrion: symbol path_1_sa63; levels 0-1; CHEBI:29108
- Met-tRNA_rna: symbol path_0_sa293; levels 0-1; fixed; hgnc 34779; hgnc TRM-CAT3-1; GeneID 100189216
- PACS2_endoplasmic_space_reticulum: symbol path_1_sa3; levels 0-1; fixed; hgnc PACS2; GeneID 23241; UniProt Q86VP3 PACS2; hgnc 23794; refseq NM_001100913; Ensembl ENSG00000179364
- MBTPS1: symbol path_0_sa60; levels 0-1; fixed; hgnc 15456; refseq NM_003791; EC 3.4.21.112; hgnc MBTPS1; GeneID 8720; Ensembl ENSG00000140943; UniProt Q14703 MBTPS1
- cleaved~CASP4: symbol path_0_sa595; levels 0-1; EC 3.4.22.57; Ensembl ENSG00000196954; GeneID 837; hgnc 1505; refseq NM_001225; hgnc CASP4; UniProt P49662 CASP4
- S: symbol sa258; levels 0-1; fixed; UniProt P0DTC2 S; GeneID 1489668; UniProt W6A028; UniProt P59594 S; GeneID 43740568; hgnc S
- XBP1: symbol path_0_sa627; levels 0-1; refseq NM_005080; hgnc 12801; Ensembl ENSG00000100219; hgnc XBP1; GeneID 7494; UniProt P17861 XBP1
- PPP1R15A: symbol path_0_sa107; levels 0-1; hgnc PPP1R15A; hgnc 14375; refseq NM_014330; Ensembl ENSG00000087074; UniProt O75807 PPP1R15A; GeneID 23645
- ERO1A_gene: symbol path_0_sa122; levels 0-1; fixed; hgnc 13280; hgnc ERO1A; refseq NM_014584; UniProt Q96HE7 ERO1A; GeneID 30001; Ensembl ENSG00000197930
- high_space_Ca2+space_cytosolic_space_concentration_phenotype: symbol path_0_sa259; levels 0-1; GO:1902656
- TRIB3_gene: symbol path_0_sa484; levels 0-1; fixed; Ensembl ENSG00000101255; GeneID 57761; hgnc TRIB3; hgnc 16228; refseq NM_021158; UniProt Q96RU7 TRIB3
- ATF6_endoplasmic_space_reticulum: symbol path_0_sa3; levels 0-1; GeneID 22926; Ensembl ENSG00000118217; refseq NM_007348; UniProt P18850 ATF6; hgnc ATF6; hgnc 791
- pulmonary_space_fibrosis_phenotype: symbol sa266; levels 0-1
- DNAJC3: symbol path_0_sa624; levels 0-1; Ensembl ENSG00000102580; hgnc DNAJC3; hgnc 9439; refseq NM_006260; UniProt Q13217 DNAJC3; GeneID 5611
- endoplasmic_space_reticulum_space_organization_phenotype: symbol path_1_sa109; levels 0-1; GO:0007029
- PPP1R15A_rna: symbol path_0_sa108; levels 0-1; hgnc PPP1R15A; hgnc 14375; refseq NM_014330; Ensembl ENSG00000087074; UniProt O75807 PPP1R15A; GeneID 23645
- ER_space_stress_phenotype: symbol path_1_sa69; levels 0-1; GO:0034976
- MCU2: symbol path_1_sa33; levels 0-1; fixed; hgnc 31830; Ensembl ENSG00000165487; refseq NM_152726; hgnc MICU2; GeneID 221154; UniProt Q8IYU8 MICU2
- ERO1A_rna: symbol path_0_sa123; levels 0-1; hgnc 13280; hgnc ERO1A; refseq NM_014584; UniProt Q96HE7 ERO1A; GeneID 30001; Ensembl ENSG00000197930
- HYOU1: symbol path_0_sa606; levels 0-1; refseq NM_006389; hgnc 16931; GeneID 10525; Ensembl ENSG00000149428; UniProt Q9Y4L1 HYOU1; hgnc HYOU1
- MAP3K4: symbol path_0_sa144; levels 0-1; fixed; refseq NM_001291958; hgnc 6856; hgnc MAP3K4; UniProt Q9Y6R4 MAP3K4; GeneID 4216; Ensembl ENSG00000085511; EC 2.7.11.25
- GTP_simple_molecule: symbol path_0_sa95; levels 0-1; CHEBI:57600
- accumulation_space_of_space_misfolded_space_protein_space_in_space_ER_phenotype: symbol path_0_sa336; levels 0-1; GO:0006986
- ATF6_Golgi_space_apparatus: symbol path_0_sa57; levels 0-1; GeneID 22926; Ensembl ENSG00000118217; refseq NM_007348; UniProt P18850 ATF6; hgnc ATF6; hgnc 791
- SARS-CoV_space_infection_phenotype: symbol sa279; levels 0-1; fixed
- protein_space_ubiquitination_space_and_space_destruction_phenotype: symbol path_0_sa16; levels 0-1; GO:0006511
- TRIM13: symbol path_0_sa254; levels 0-1; fixed; hgnc 9976; Ensembl ENSG00000204977; EC 2.3.2.27; UniProt O60858 TRIM13; GeneID 10206; hgnc TRIM13; refseq NM_001007278
- DNAJC3_gene: symbol path_0_sa516; levels 0-1; fixed; Ensembl ENSG00000102580; hgnc DNAJC3; hgnc 9439; refseq NM_006260; UniProt Q13217 DNAJC3; GeneID 5611
- RYR1: symbol path_0_sa494; levels 0-1; fixed; GeneID 6261; refseq NM_000540; Ensembl ENSG00000196218; hgnc 10483; hgnc RYR1; UniProt P21817 RYR1
- BAX_endoplasmic_space_reticulum: symbol path_0_sa458; levels 0-1; fixed; refseq NM_138763; hgnc 959; Ensembl ENSG00000087088; hgnc BAX; GeneID 581; UniProt Q07812 BAX
- BCL2L11_endoplasmic_space_reticulum: symbol path_0_sa475; levels 0-1; fixed; refseq NM_001204106; hgnc 994; hgnc BCL2L11; GeneID 10018; Ensembl ENSG00000153094; UniProt O43521 BCL2L11
- HYOU1_gene: symbol path_0_sa605; levels 0-1; fixed; refseq NM_006389; hgnc 16931; GeneID 10525; Ensembl ENSG00000149428; UniProt Q9Y4L1 HYOU1; hgnc HYOU1
- Ca2+space_cytosolic_space_concentration_phenotype: symbol path_1_sa151; levels 0-1; GO:0007204
- ER_space_Stress_phenotype: symbol path_0_sa58; levels 0-1; GO:0034976
- cleaved~CASP3: symbol path_0_sa597; levels 0-1; GeneID 836; refseq NM_004346; EC 3.4.22.56; Ensembl ENSG00000164305; hgnc 1504; UniProt P42574 CASP3; hgnc CASP3
- TRIB3_rna: symbol path_0_sa485; levels 0-1; Ensembl ENSG00000101255; GeneID 57761; hgnc TRIB3; hgnc 16228; refseq NM_021158; UniProt Q96RU7 TRIB3
- Apoptosis_phenotype_endoplasmic_space_reticulum: symbol path_1_sa110; levels 0-1; GO:0006915
- TRIB3: symbol path_0_sa486; levels 0-1; Ensembl ENSG00000101255; GeneID 57761; hgnc TRIB3; hgnc 16228; refseq NM_021158; UniProt Q96RU7 TRIB3
- MAPK14: symbol path_0_sa42; levels 0-1; fixed; EC 2.7.11.24; Ensembl ENSG00000112062; hgnc 6876; UniProt Q16539 MAPK14; hgnc MAPK14; GeneID 1432; refseq NM_001315
- EIF2S1: symbol path_0_sa90; levels 0-1; hgnc EIF2S1; UniProt P05198 EIF2S1; hgnc 3265; GeneID 1965; Ensembl ENSG00000134001; refseq NM_004094
- BID: symbol path_0_sa435; levels 0-1; fixed; hgnc BID; GeneID 637; refseq NM_197966; UniProt P55957 BID; Ensembl ENSG00000015475; hgnc 1050
- p20: symbol path_1_sa166; levels 0-1; hgnc 16695; refseq NM_005745; Ensembl ENSG00000185825; GeneID 10134; hgnc BCAP31; UniProt P51572 BCAP31
- MFN1: symbol path_1_sa99; levels 0-1; fixed; GeneID 1093; Ensembl ENSG00000230681; refseq NG_001099; hgnc 1826; hgnc CEACAMP4
- unfolded_space_protein_space_response_space_(UPR)_phenotype: symbol path_1_sa120; levels 0-1; GO:0030968
- ITPR3: symbol path_1_sa88; levels 0-1; fixed; refseq NM_002224; hgnc ITPR3; UniProt Q14573 ITPR3; hgnc 6182; GeneID 3710; Ensembl ENSG00000096433
- SMDT1: symbol path_1_sa35; levels 0-1; fixed; Ensembl ENSG00000183172; GeneID 91689; UniProt Q9H4I9 SMDT1; hgnc SMDT1; refseq NM_033318; hgnc 25055
- BID_phosphorylated: symbol path_0_sa436; levels 0-1; hgnc BID; GeneID 637; refseq NM_197966; UniProt P55957 BID; Ensembl ENSG00000015475; hgnc 1050
- ADAM17_early_space_endosome: symbol path_1_sa174; levels 0-1; fixed; Ensembl ENSG00000151694; GeneID 6868; refseq NM_001382777; EC 3.4.24.86; hgnc 195; UniProt P78536 ADAM17; hgnc ADAM17
- CASP9: symbol path_0_sa598; levels 0-1; fixed; hgnc CASP9; refseq NM_032996; GeneID 842; hgnc CSAP9; hgnc 1511; Ensembl ENSG00000132906; EC 3.4.22.62; UniProt P55211 CASP9
- Ca2+space_mitochondrial_space_concentration_phenotype: symbol path_1_sa150; levels 0-1; GO:0051561
- Ca2+space_ER_space_depletion_phenotype: symbol path_1_sa60; levels 0-1; fixed; GO:0032471
- MBTPS2: symbol path_0_sa61; levels 0-1; fixed; refseq NM_015884; hgnc 15455; EC 3.4.24.85; hgnc MBTPS2; GeneID 51360; Ensembl ENSG00000012174; UniProt O43462 MBTPS2
- ITPR_endoplasmic_space_reticulum: symbol path_0_sa582; levels 0-1; fixed; hgnc ITPR1; hgnc ITPR3; hgnc ITPR2; Ensembl ENSG00000123104; GeneID 3710; refseq NM_002223; refseq NM_002222; UniProt Q14571 ITPR2
- Ca2+_ion_cell: symbol path_0_sa164; levels 0-1; CHEBI:29108
- CASP3: symbol path_0_sa596; levels 0-1; fixed; GeneID 836; refseq NM_004346; EC 3.4.22.56; Ensembl ENSG00000164305; hgnc 1504; UniProt P42574 CASP3; hgnc CASP3
- viral_space_entry_space_into_space_host_space_cell_phenotype: symbol sa271; levels 0-1; GO:0046718
- DDIT3_rna: symbol path_0_sa71; levels 0-1; hgnc DDIT3; GeneID 1649; UniProt P35638 DDIT3; hgnc 2726; refseq NM_004083; Ensembl ENSG00000175197; UniProt P0DPQ6 DDIT3
- BAX_phosphorylated: symbol path_0_sa127; levels 0-1; refseq NM_138763; hgnc 959; Ensembl ENSG00000087088; hgnc BAX; GeneID 581; UniProt Q07812 BAX
- AP-1: symbol path_0_sa260; levels 0-1; fixed; Ensembl ENSG00000125740; hgnc JUN; refseq NM_005252; refseq NM_005253; UniProt P01100 FOS; GeneID 3725; hgnc FOSL1; GeneID 3727
- hyperoxidation_phenotype: symbol path_0_sa211; levels 0-1; GO:0018158
- BAX_cell: symbol path_0_sa126; levels 0-1; fixed; refseq NM_138763; hgnc 959; Ensembl ENSG00000087088; hgnc BAX; GeneID 581; UniProt Q07812 BAX
- SIGMAR1_endoplasmic_space_reticulum: symbol path_1_sa82; levels 0-1; fixed; refseq NM_005866; hgnc SIGMAR1; Ensembl ENSG00000147955; GeneID 10280; hgnc 8157; UniProt Q99720 SIGMAR1
- BCAP31: symbol path_1_sa156; levels 0-1; fixed; hgnc 16695; refseq NM_005745; Ensembl ENSG00000185825; GeneID 10134; hgnc BCAP31; UniProt P51572 BCAP31
- viral_space_RNA_space_genome_space_replication_phenotype: symbol sa280; levels 0-1; GO:0039694
- MFN2_rna: symbol path_1_sa148; levels 0-1; refseq NM_014874; hgnc MFN2; Ensembl ENSG00000116688; UniProt O95140 MFN2; GeneID 9927; hgnc 16877
- MAP3K5: symbol path_0_sa38; levels 0-1; fixed; UniProt Q99683 MAP3K5; GeneID 4217; hgnc 6857; refseq NM_005923; hgnc MAP3K5; Ensembl ENSG00000197442; EC 2.7.11.25
- HSPA5_default_compartment: symbol sa262; levels 0-1; fixed; hgnc HSPA5; Ensembl ENSG00000044574; hgnc 5238; refseq NM_005347; GeneID 3309; UniProt P11021 HSPA5; EC 3.6.4.10
- RMDN3: symbol path_1_sa146; levels 0-1; fixed; UniProt Q96TC7 RMDN3; refseq NM_018145; GeneID 55177; hgnc RMDN3; Ensembl ENSG00000137824; hgnc 25550
- MCU1: symbol path_1_sa32; levels 0-1; fixed; Ensembl ENSG00000107745; UniProt Q9BPX6 MICU1; hgnc 1530; hgnc MICU1; refseq NM_006077; GeneID 10367
- MAPK14_phosphorylated: symbol path_0_sa620; levels 0-1; EC 2.7.11.24; Ensembl ENSG00000112062; hgnc 6876; UniProt Q16539 MAPK14; hgnc MAPK14; GeneID 1432; refseq NM_001315
- presence_space_of_space_dsRNA_phenotype: symbol path_0_sa288; levels 0-1; fixed; GO:0071359
- PACS2_early_space_endosome: symbol path_1_sa175; levels 0-1; fixed; hgnc PACS2; GeneID 23241; UniProt Q86VP3 PACS2; hgnc 23794; refseq NM_001100913; Ensembl ENSG00000179364
- ACE2_rna: symbol sa278; levels 0-1; Ensembl ENSG00000130234; hgnc 13557; UniProt Q9BYF1 ACE2; GeneID 59272; refseq NM_001371415; hgnc ACE2
- BCL2L1: symbol path_0_sa153; levels 0-1; fixed; refseq NM_138578; GeneID 598; Ensembl ENSG00000171552; UniProt Q07817 BCL2L1; hgnc 992; hgnc BCL2L1
- ATG5: symbol path_0_sa241; levels 0-1; fixed; GeneID 9474; Ensembl ENSG00000057663; hgnc 589; UniProt Q9H1Y0 ATG5; hgnc ATG5; refseq NM_004849
- endoplasmic_space_reticulum_space_calcium_space_ion_space_homeostasis_phenotype: symbol path_1_sa143; levels 0-1; GO:0032469
- ERO1A_cell: symbol path_0_sa121; levels 0-1; hgnc 13280; hgnc ERO1A; refseq NM_014584; UniProt Q96HE7 ERO1A; GeneID 30001; EC 1.8.4.-; Ensembl ENSG00000197930
- MAP3K5_phosphorylated: symbol path_0_sa39; levels 0-1; UniProt Q99683 MAP3K5; GeneID 4217; hgnc 6857; refseq NM_005923; hgnc MAP3K5; Ensembl ENSG00000197442; EC 2.7.11.25

This is 948 (SBML model, repository marinaEM/Hipathia_IFN1_Renin-Angiotensin_analysis).

Organism: Homo sapiens (part 1 of 3)